PARD6G (par-6 partitioning defective 6 homolog gamma (C. elegans))
Signalling relations curated in SPIKE. Organism: Homo sapiens.

Member of: PARD6 (family)
Interacts with: CDH5 (IP) [PMID 17057644]; RAC1 (Y2H) [PMID 17145710]; CDC42 (Y2H) [PMID 17145710]; PRKCI (Y2H) [PMID 17145710]; PRKCZ (IP) [PMID 17057644]